A biochemical reaction

[Equation]
5,10-Methylenetetrahydrofolate + dUMP + NADPH + H+ <=> Tetrahydrofolate + dTMP + NADP+

[Compounds]
- NADPH (C00005, C21H30N7O17P3)
- NADP+ (C00006, C21H29N7O17P3)
- H+ (C00080, H)
- Tetrahydrofolate (C00101, C19H23N7O6)
- 5,10-Methylenetetrahydrofolate (C00143, C20H23N7O6)
- dTMP (C00364, C10H15N2O8P)
- dUMP (C00365, C9H13N2O8P)

[Substrate-product pairs]
- NADPH / NADP+ (RC00001)
- Tetrahydrofolate / 5,10-Methylenetetrahydrofolate (RC00022)
- dTMP / dUMP (RC00332)

[Pathways]
- Pyrimidine metabolism (map00240)
- One carbon pool by folate (map00670)
- Metabolic pathways (map01100)
- Nucleotide metabolism (map01232)

[Modules]
- Pyrimidine deoxyribonucleotide biosynthesis, UDP => dTTP (M00938)

This reaction is 5,10-methylenetetrahydrofolate,NADPH:dUMP C-methyltransferase.
KEGG reaction R06613

[Enzymes]
- thymidylate synthase (FAD) (EC 2.1.1.148)

[Orthologs]
- thymidylate synthase (FAD) (thyX, thy1, K03465)

[Cross-references]
- RHEA: 29046
